Possible Homo sapiens genes, matched automatically to the figure's text: PORCN, WIF1, CER1, DKK2, SFRP2, SFRP4, SFRP5, DKK1, DKK4, SOST, LRP5, LRP6, BAMBI, CSNK1E, DVL1, DVL2, FZD1, CXXC4, SENP2, DVL3, NKD2, NKD1, FZD2, CSNK2B, CSNK2A2, FZD3, FRAT2, GSK3B, FZD4, AXIN1, APC, FZD5, AXIN2, APC2, SRC, PSEN1, PRKACA, FZD6, PRKACG, CTNNB1, PSEN2, PRKACB, PRKX, FZD7, RUVBL1, RUVBL2, FZD8, CTNNBIP1, SMAD3, SMAD4, SOX17, EP300, CREBBP, CHD8, FZD10, LEF1, TCF7L1, TCF7, CTBP1, CTBP2, NLK, CCND2, FOSL1, MYC, MMP7, CCND1, CCND3, PPARD, SFRP1, CSNK1A1L, TCF7L2

Caption: Wnt-EarlyEx tumors show expression of Wnt-associated pathway signatures. (A) Standardized expression of the KEGG Wnt signaling pathway signature across mouse class, as displayed by box and whisker plots. The P-value was calculated using an unpaired t-test. (B) Schematic of the KEGG Wnt signaling pathway. False discovery rate (FDR) was calculated using a two-class SAM analysis on the microarray data set. (C) Standardized expression of the ST JNK MAPK signaling pathway signature across mouse class, as displayed by box and whisker plots. The P-value was calculated using an unpaired t-test. (D) Standardized expression of the Biocarta SRC signaling pathway signature across mouse class, as displayed by box and whisker plots. The P-value was calculated using an unpaired t-test.
Paper: The MMTV-Wnt1 murine model produces two phenotypically distinct subtypes of mammary tumors with unique therapeutic responses to an EGFR inhibitor. Adam D. Pfefferle, et al. Dis Model Mech. 2019 Jul 1;12(7):dmm037192. PMC6679375, F3
Pathway figure: Wnt-EarlyEx tumors show expression of Wnt-associated pathway signatures
